golga2 (ZFIN:ZDB-GENE-081030-1)
GO-CAM causal activity model. Organism: Danio rerio.

Annotated activities:
- golga2 acts causally upstream of or within skeletal muscle tissue development [mutant phenotype: PMID 26742501]
- golga2 acts causally upstream of or within thigmotaxis [mutant phenotype: PMID 26742501]
- golga2 acts causally upstream of or within brain development [mutant phenotype: PMID 26742501]